Pathway figure: Multi-panel illustration of core cellular and molecular pathways in the central nervous system, linking peripheral immune signals to glial transduction and synaptic remodeling that underlie behavioral changes
Paper: Cross-Organ Neuroimmunology of Behavior. Xuanming Guo, et al. Annu Rev Immunol. 2026 Apr;44(1). PMC13262115, F1

Caption: A multi-panel illustration of core cellular and molecular pathways in the central nervous system, linking peripheral immune signals to glial transduction and synaptic remodeling that underlie behavioral changes. (Panel A) Peripheral signal entry at the neurovascular interface. Blood-brain barrier disruption showing tight junction (TJ) breakdown by inflammatory mediators. MMP8 degrades extracellular matrix while brain-reactive autoantibodies (IgG) breach the barrier. Monocyte diapedesis and cytokine signaling (IL-1β, TNF-α, IL-6) initiate neuroinflammatory cascades at astrocyte endfeet. (Panel B) Glial activation and signal amplification. Activated microglia release inflammatory mediators (cytokines, ROS, glutamate), triggering astrocyte transformation to the A1 reactive phenotype via IL-1α, TNF-α, and C1q signaling. Reactive astrocytes downregulate EAAT, amplifying glutamate dysregulation. (Panel C) Synaptic alterations and behavioral outcomes. Glutamate excitotoxicity through NMDA receptor overactivation and complement-mediated synaptic pruning (C1q/C3) result in synaptic loss. Reduced neurotransmitter signaling (dopamine, serotonin) and decreased BDNF contribute to anhedonia, anxiety, and cognitive impairment
